Reaction: Trans-3-cis-9-palmitoleoyl-[acyl-carrier protein] (MNXM5961) + H2O (WATER) = (R)-3-hydroxy-cis-palm-9-eoyl-[acyl-carrier protein] (MNXM6556)
Not balanced or not checked.
Compounds:
- Trans-3-cis-9-palmitoleoyl-[acyl-carrier protein] (MNXM5961; biggM:t3c9palmeACP)
- H2O (WATER; mnx:WATER), H2O, charge 0, SMILES [H]O[H]
- (R)-3-hydroxy-cis-palm-9-eoyl-[acyl-carrier protein] (MNXM6556; biggM:3hcpalm9eACP), C27H49N2O9PS*, charge -1, SMILES [*]OP(=O)([O-])OCC(C)(C)C(O)C(=O)NCCC(=O)NCCSC(=O)CC(O)CCCCCC=CCCCCCC

The same reaction in each source database:
- BiGG: H2O H2O + Trans-3-cis-9-palmitoleoyl-[acyl-carrier protein] = (R)-3-hydroxy-cis-palm-9-eoyl-[acyl-carrier protein]
- ModelSEED: (R)-3-hydroxy-cis-palm-9-eoyl-[acyl-carrier protein] = H2O + trans-3-cis-9-palmitoleoyl-[acyl-carrier protein]

Names: 3-hydroxyacyl-[acyl-carrier-protein] dehydratase (n-C16:1); 3HAD161
EC numbers: 4.2.1.61 (Transferred entry: 4.2.1.59)
Source identifiers: BiGG 3HAD161, ModelSEED rxn07978
MetaNetX MNXR94882
